# ModE regulon

Organism: Pelobacter propionicus DSM 2379
Source: RegPrecise 3
Regulator type: Transcription factor
Regulation mode: repressor (activator)
Size: 5 genes in 2 operons
Method: comparative genomics reconstruction; positions are relative to the first gene's start codon

Regulated operons:
- modA. Site: GGTCGCTATATATCAAAAAACACTGCGCTC at -104 (score 5.1). Genes: modA (Ppro_1963): Molybdenum ABC transporter, periplasmic molybdenum-binding protein ModA (TC 3.A.1.8.1).
- omp_mod-Dace2069-Dace_2068-Dace_2067. Site: CATCGTTATTACTAATACTATATAACTACG at -107 (score 5.7). Genes: omp_mod (Ppro_1541): predicted TonB-dependent outer memberane transporter for molybdate; Dace2069 (Ppro_1540): Duplicated ATPase component Dace2069 of energizing module of predicted ECF transporter; Dace_2068 (Ppro_1539): Transmembrane component Dace_2068 of energizing module of predicted ECF transporter; Dace_2067 (Ppro_1538): Core component Dace_2067 of predicted ECF transporter.

Biological process: Molybdenum homeostasis
Effector: Molybdate
Regulator family: ModE
Regulator locus tag: Ppro_1529
Regulog: ModE - Desulfuromonadales
